Anti-inflammatory responses of circumdatin D
Circumdatin D Exerts Neuroprotective Effects by Attenuating LPS-Induced Pro-Inflammatory Responses and Downregulating Acetylcholinesterase Activity In Vitro and In Vivo. Chanjuan Zhang, et al. Front Pharmacol. 2020;11:760. PMC7261837, F8

Schematic illustration of anti-inflammatory responses of circumdatin D. Circumdatin D negatively regulated TLR4-mediated NF-κB, MAPKs and JAK/STAT inflammatory signaling pathway and reduced the production of pro-inflammatory factors from LPS stimulated microglia. ERK, extracellular signal‐regulated kinase; JNK, c‐Jun N‐terminal kinase; NF‐kB, nuclear factor kappa‐light‐chain‐enhancer of activated B cells; TNF‐α, tumor necrosis factor‐α; IL‐1β, interleukin‐1β.

Possible Homo sapiens genes, matched automatically to the figure's text: MYD88, TRAF6, JAK2, STAT3
